Organism: Pseudomonas fluorescens (strain Pf0-1)

Sub-pathway: L-tryptophan from chorismate
Step 2 of 5: Anthranilate phosphoribosyltransferase, gene trpD (Pfl01_5114), UniProt Q3K5V3, EC 2.4.2.18
  N-(5-phospho-beta-D-ribosyl)anthranilate + diphosphate = 5-phospho-alpha-D-ribose 1-diphosphate + anthranilate [RHEA:11768]
  Cofactors: Mg(2+)
  Evidence for the pathway: by sequence model
Step 3 of 5: N-(5'-phosphoribosyl)anthranilate isomerase, gene trpF (Pfl01_1897), UniProt Q3KF16, EC 5.3.1.24
  N-(5-phospho-beta-D-ribosyl)anthranilate = 1-(2-carboxyphenylamino)-1-deoxy-D-ribulose 5-phosphate [RHEA:21540]
  Evidence for the pathway: by sequence model
Step 4 of 5: Indole-3-glycerol phosphate synthase, gene trpC (Pfl01_5113), UniProt Q3K5V4, EC 4.1.1.48
  1-(2-carboxyphenylamino)-1-deoxy-D-ribulose 5-phosphate + H(+) = (1S,2R)-1-C-(indol-3-yl)glycerol 3-phosphate + CO2 + H2O [RHEA:23476]
  Evidence for the pathway: by sequence model
Step 5 of 5: Tryptophan synthase alpha chain, gene trpA (Pfl01_0104), UniProt Q3KK58, EC 4.2.1.20
  (1S,2R)-1-C-(indol-3-yl)glycerol 3-phosphate + L-serine = D-glyceraldehyde 3-phosphate + L-tryptophan + H2O [RHEA:10532]
  Function: The alpha subunit is responsible for the aldol cleavage of indoleglycerol phosphate to indole and glyceraldehyde 3-phosphate.
  Evidence for the pathway: by sequence model
Step 5 of 5: Tryptophan synthase beta chain, gene trpB (Pfl01_0103), UniProt Q3KK59, EC 4.2.1.20
  (1S,2R)-1-C-(indol-3-yl)glycerol 3-phosphate + L-serine = D-glyceraldehyde 3-phosphate + L-tryptophan + H2O [RHEA:10532]
  Cofactors: pyridoxal 5'-phosphate
  Function: The beta subunit is responsible for the synthesis of L-tryptophan from indole and L-serine.
  Evidence for the pathway: by sequence model

Pathway: L-tryptophan biosynthesis (amino-acid biosynthesis) in Pseudomonas fluorescens (strain Pf0-1).
